Complex: GPR39-HTR1A complex
Species: Homo sapiens
Database: CORUM
Description: GPR39 is a class A G protein-coupled receptor involved in zinc binding and glucose homeostasis regulation, among other physiological processes. GPR39 was originally thought to be the receptor for obestatin peptide but this view has been challenged. However, activation of this receptor by zinc has been clearly established. Zinc can alter receptor-receptor interactions and favor specific receptor interactions. The results suggest that zinc can modulate the formation of specific 5-HT1A-GPR39 and GalR1-5-HT1A-GPR39 heteroreceptor complexes under experimental conditions. The GPR39-5-HT1A heterocomplex has additive functionalities when compared to the monomeric-homomeric receptors upon receptor activation. In addition, the heterocomplex including also GalR1 shows a different behavior, upon exposure to the same agonists. Furthermore, these processes appear to be regulated by zinc. These findings provide a rationale for the antidepressive effect widely described for zinc because pro-depressive heterocomplexes are predominant at low zinc concentration levels. (PMID: 26365466).
Functions: G protein-coupled receptor signaling pathway; serotonin receptor signaling pathway; glucose homeostasis; G protein-coupled serotonin receptor signaling pathway
Disease: Studies suggest that low GPR39 expression, due to deficient zinc levels, is involved in major depressive disorder (PMID: 26365466).
Cell line: HEK-293S GnTi- cells
Purification: coimmunoprecipitation; fluorescent resonance energy transfer
Reference: PMID 26365466

Subunits (2):
- GPR39 (G protein-coupled receptor 39): G-protein coupled receptor 39
- HTR1A (5-hydroxytryptamine receptor 1A): 5-hydroxytryptamine receptor 1A
